Curated chemical-gene interactions, Comparative Toxicogenomics Database (part 14 of 28)
Organism: Homo sapiens

- MIR6769B affects the reaction [the compound results in decreased expression of PCNA protein] (PMID 34953275)
- MIR6769B affects the reaction [the compound results in decreased expression of RINT1 mRNA] (PMID 34953275)
- [the compound Chloride results in increased abundance of the compound] which affects the expression of MKI67 mRNA (PMID 36671501)
- [the compound Chloride results in increased abundance of the compound] which results in decreased expression of MKI67 mRNA (PMID 29741670)
- [the compound Chloride results in increased abundance of the compound] which results in increased expression of MLC1 mRNA (PMID 31738976)
- [the compound co-treated with 2,2',4,4'-tetrabromodiphenyl ether] results in increased expression of MLKL mRNA (PMID 37357614)
- GSK872 affects the reaction [[the compound co-treated with 2,2',4,4'-tetrabromodiphenyl ether] results in increased expression of MLKL mRNA] (PMID 37357614)
- GSK872 inhibits the reaction [the compound results in increased expression of MLKL mRNA] (PMID 37357614)
- [the compound Chloride results in increased abundance of the compound] which results in increased expression of MLLT10 mRNA (PMID 35301059)
- [the compound Chloride results in increased abundance of the compound] which results in increased expression of MLPH mRNA (PMID 35301059)
- [the compound Chloride results in increased abundance of the compound] which results in decreased expression of MLXIP mRNA (PMID 35301059)
- [the compound Chloride results in increased abundance of the compound] which results in decreased expression of MLXIPL mRNA (PMID 35301059)
- [the compound Chloride results in increased abundance of the compound] which results in increased expression of MMADHC mRNA (PMID 35301059)
- [the compound Chloride results in increased abundance of the compound] which results in decreased expression of MMP13 mRNA (PMID 35301059)
- 2-bromopalmitate inhibits the reaction [[the compound Chloride results in increased abundance of the compound] which results in increased expression of MMP2 mRNA] (PMID 38195004)
- 3-methyladenine inhibits the reaction [Lactic Acid promotes the reaction [[the compound Chloride results in increased abundance of the compound] which results in increased expression of MMP2 protein]] (PMID 36336208)
- 4-(6-bromo-1,3-benzodioxol-5-yl)-3a,4,5,9b-3H-cyclopenta(c)quinoline inhibits the reaction [[the compound Chloride results in increased abundance of the compound] which results in increased activity of MMP2 protein] (PMID 31468104)
- Asian ginseng inhibits the reaction [[cadmium sulfate results in increased abundance of the compound] which results in increased expression of MMP2 mRNA] (PMID 36090678)
- [the compound Chloride results in increased abundance of the compound] which results in decreased expression of MMP2 mRNA (PMID 29741670)
- [the compound Chloride results in increased abundance of the compound] which results in increased activity of MMP2 protein (PMID 31468104)
- [the compound Chloride results in increased abundance of the compound] which results in increased expression of MMP2 mRNA (PMID 38195004)
- [the compound Chloride results in increased abundance of the compound] which results in increased expression of MMP2 protein (PMID 34481905, 34687772, 36336208)
- [cadmium sulfate results in increased abundance of the compound] which results in increased expression of MMP2 mRNA (PMID 36090678)
- Deoxyglucose inhibits the reaction [[the compound Chloride results in increased abundance of the compound] which results in increased expression of MMP2 protein] (PMID 34481905)
- Lactic Acid promotes the reaction [[the compound Chloride results in increased abundance of the compound] which results in increased expression of MMP2 protein] (PMID 36336208)
- PKM protein affects the reaction [Lactic Acid promotes the reaction [[the compound Chloride results in increased abundance of the compound] which results in increased expression of MMP2 protein]] (PMID 36336208)
- [the compound Chloride results in increased abundance of the compound] which results in decreased expression of MMP25-AS1 mRNA (PMID 35301059)
- 2-(2-amino-3-methoxyphenyl)-4H-1-benzopyran-4-one inhibits the reaction [the compound results in increased expression of MMP9 mRNA] (PMID 26514923)
- 2-(4-morpholinyl)-8-phenyl-4H-1-benzopyran-4-one inhibits the reaction [the compound results in increased expression of MMP9 mRNA] (PMID 26514923)
- 3-(4-methylphenylsulfonyl)-2-propenenitrile inhibits the reaction [the compound results in increased expression of MMP9 mRNA] (PMID 26514923)
- 3-methyladenine inhibits the reaction [Lactic Acid promotes the reaction [[the compound Chloride results in increased abundance of the compound] which results in increased expression of MMP9 protein]] (PMID 36336208)
- 4-(6-bromo-1,3-benzodioxol-5-yl)-3a,4,5,9b-3H-cyclopenta(c)quinoline inhibits the reaction [[the compound Chloride results in increased abundance of the compound] which results in increased activity of MMP9 protein] (PMID 31468104)
- [the compound Chloride results in increased abundance of the compound] which results in decreased secretion of and results in decreased activity of MMP9 protein (PMID 33422613)
- [the compound Chloride results in increased abundance of the compound] which results in increased activity of MMP9 protein (PMID 31468104)
- [the compound Chloride results in increased abundance of the compound] which results in increased expression of MMP9 mRNA (PMID 33422613, 36671501)
- [the compound Chloride results in increased abundance of the compound] which results in increased expression of MMP9 protein (PMID 33422613, 34481905, 36336208)
- the compound results in increased expression of and results in increased activity of MMP9 protein (PMID 26514923)
- Curcumin inhibits the reaction [the compound results in increased expression of MMP9 mRNA] (PMID 26514923)
- Deoxyglucose inhibits the reaction [[the compound Chloride results in increased abundance of the compound] which results in increased expression of MMP9 protein] (PMID 34481905)
- Lactic Acid promotes the reaction [[the compound Chloride results in increased abundance of the compound] which results in increased expression of MMP9 protein] (PMID 36336208)
- PKM protein affects the reaction [Lactic Acid promotes the reaction [[the compound Chloride results in increased abundance of the compound] which results in increased expression of MMP9 protein]] (PMID 36336208)
- pyrazolanthrone inhibits the reaction [the compound results in increased expression of MMP9 mRNA] (PMID 26514923)
- RTKI cpd inhibits the reaction [the compound results in increased expression of MMP9 mRNA] (PMID 26514923)
- [the compound Chloride results in increased abundance of the compound] which results in increased expression of MMUT mRNA (PMID 35301059)
- [the compound Chloride results in increased abundance of the compound] which results in decreased expression of MN1 mRNA (PMID 35301059)
- [the compound Chloride results in increased abundance of the compound] which results in decreased expression of MND1 mRNA (PMID 35301059)
- [the compound Chloride results in increased abundance of the compound] which results in decreased expression of MNDA mRNA (PMID 35301059)
- [the compound Chloride results in increased abundance of the compound] which results in decreased expression of MNT mRNA (PMID 35301059)
- [the compound Chloride results in increased abundance of the compound] which results in decreased expression of MOCS2 mRNA (PMID 35301059)
- [the compound Chloride results in increased abundance of the compound] which results in increased expression of MON2 mRNA (PMID 35301059)
- [the compound Chloride results in increased abundance of the compound] which results in decreased expression of MORC1 mRNA (PMID 35301059)
- [the compound Chloride results in increased abundance of the compound] which results in decreased expression of MOS mRNA (PMID 35301059)
- [the compound Chloride results in increased abundance of the compound] which results in increased expression of MOSMO mRNA (PMID 35301059)
- 2-bromopalmitate inhibits the reaction [[the compound Chloride results in increased abundance of the compound] which results in increased palmitoylation of MOXD1 protein] (PMID 38195004)
- [the compound Chloride results in increased abundance of the compound] which results in increased expression of MOXD1 mRNA (PMID 35301059)
- [the compound Chloride results in increased abundance of the compound] which results in increased palmitoylation of MOXD1 protein (PMID 38195004)
- [the compound Chloride results in increased abundance of the compound] which results in increased expression of MPDZ mRNA (PMID 35301059)
- [the compound Chloride results in increased abundance of the compound] which results in decreased expression of MPEG1 mRNA (PMID 35301059)
- [the compound Chloride results in increased abundance of the compound] which results in increased expression of MPHOSPH9 mRNA (PMID 35301059)
- [the compound Chloride results in increased abundance of the compound] which results in decreased expression of MRAP2 mRNA (PMID 35301059)
- [the compound Chloride results in increased abundance of the compound] which results in decreased expression of MRC2 mRNA (PMID 29741670)
- [the compound Chloride results in increased abundance of the compound] which results in increased expression of MRFAP1 mRNA (PMID 35301059)
- [the compound Chloride results in increased abundance of the compound] which results in decreased expression of MRFAP1L1 mRNA (PMID 35301059)
- [the compound Chloride results in increased abundance of the compound] which results in increased expression of MRLN mRNA (PMID 35301059)
- [the compound Chloride results in increased abundance of the compound] which results in increased expression of MRPL15 mRNA (PMID 35301059)
- [the compound Chloride results in increased abundance of the compound] which results in increased expression of MRPL18 mRNA (PMID 35301059)
- [the compound Chloride results in increased abundance of the compound] which results in increased expression of MRPL20 mRNA (PMID 35301059)
- [the compound Chloride results in increased abundance of the compound] which results in increased expression of MRPL23 mRNA (PMID 35301059)
- [the compound Chloride results in increased abundance of the compound] which results in increased expression of MRPL30 mRNA (PMID 35301059)
- [the compound Chloride results in increased abundance of the compound] which results in increased expression of MRPL38 mRNA (PMID 35301059)
- [the compound Chloride results in increased abundance of the compound] which results in increased expression of MRPL49 mRNA (PMID 35301059)
- [the compound Chloride results in increased abundance of the compound] which results in increased expression of MRPL51 mRNA (PMID 35301059)
- [the compound Chloride results in increased abundance of the compound] which results in increased expression of MRPS18C mRNA (PMID 35301059)
- [the compound Chloride results in increased abundance of the compound] which results in increased expression of MRPS23 mRNA (PMID 35301059)
- [the compound Chloride results in increased abundance of the compound] which results in increased expression of MRPS27 mRNA (PMID 35301059)
- [the compound Chloride results in increased abundance of the compound] which results in decreased expression of MRTFA mRNA (PMID 35301059)
- [the compound Chloride results in increased abundance of the compound] which results in decreased expression of MRTFB mRNA (PMID 35301059)
- [the compound Chloride results in increased abundance of the compound] which results in decreased expression of MS4A5 mRNA (PMID 35301059)
- [the compound Chloride results in increased abundance of the compound] which results in decreased expression of MS4A6A mRNA (PMID 35301059)
- [the compound Chloride results in increased abundance of the compound] which results in increased expression of MSI2 mRNA (PMID 35301059)
- [the compound Chloride results in increased abundance of the compound] which results in increased expression of MSRA mRNA (PMID 35301059)
- [the compound Chloride results in increased abundance of the compound] which results in increased expression of MSRB2 mRNA (PMID 35301059)
- MST1 protein binds to the compound (PMID 23896426)
- [the compound Chloride results in increased abundance of the compound] which results in increased expression of MT1A mRNA (PMID 31738976, 35301059)
- chromium hexavalent ion inhibits the reaction [the compound results in increased expression of MT1A mRNA] (PMID 12716893)
- Glucose inhibits the reaction [the compound results in increased expression of MT1A mRNA] (PMID 39191366)
- MT1A gene polymorphism affects the abundance of and affects the susceptibility to the compound (PMID 22995156)
- MT1A gene polymorphism affects the abundance of the compound (PMID 22995156)
- MT1A protein binds to the compound (PMID 22242602)
- PDK1 promotes the reaction [the compound results in increased expression of MT1A mRNA] (PMID 28632756)
- [Water Pollutants, Chemical co-treated with the compound] results in increased expression of MT1A mRNA (PMID 26472158)
- [the compound Chloride results in increased abundance of the compound] which results in increased expression of MT1B mRNA (PMID 31738976, 35301059)
- [the compound Chloride results in increased abundance of the compound] which results in increased expression of MT1E mRNA (PMID 29741670, 31738976, 35301059)
- MT1E protein results in decreased susceptibility to the compound (PMID 12908821)
- Acetylcysteine inhibits the reaction [the compound results in increased expression of MT1F mRNA] (PMID 29408318)
- [the compound Chloride results in increased abundance of the compound] which results in increased expression of MT1F mRNA (PMID 29741670, 31738976, 35301059)
- [Water Pollutants, Chemical co-treated with the compound] results in increased expression of MT1F mRNA (PMID 26472158)
- Acetylcysteine inhibits the reaction [the compound results in increased expression of MT1G mRNA] (PMID 29408318)
- [the compound Chloride results in increased abundance of the compound] which results in increased expression of MT1G mRNA (PMID 29741670, 31738976, 35301059)
- [Water Pollutants, Chemical co-treated with the compound] results in increased expression of MT1G mRNA (PMID 26472158)
- [the compound Chloride results in increased abundance of the compound] which results in increased expression of MT1H mRNA (PMID 35301059)
- [the compound Chloride results in increased abundance of the compound] which results in increased expression of MT1HL1 mRNA (PMID 31738976)
- [the compound Chloride results in increased abundance of the compound] which results in increased expression of MT1IP mRNA (PMID 35301059)
- [the compound Chloride results in increased abundance of the compound] which results in increased expression of MT1L mRNA (PMID 31738976, 35301059)
- [the compound Chloride results in increased abundance of the compound] which results in increased expression of MT1M mRNA (PMID 29741670, 31738976, 35301059)
- Acetylcysteine inhibits the reaction [the compound results in increased expression of MT1X mRNA] (PMID 29408318)
- [the compound Chloride results in increased abundance of the compound] which results in increased expression of MT1X mRNA (PMID 29741670, 31738976, 35301059)
- [the compound Chloride results in increased abundance of the compound] which results in increased expression of MT2A mRNA (PMID 31738976, 35301059)
- [the compound Chloride results in increased abundance of the compound] which results in increased expression of MT2A protein (PMID 33146651)
- [Chromium co-treated with the compound co-treated with Lead] results in increased expression of MT2A mRNA (PMID 11032763)
- chromium hexavalent ion inhibits the reaction [the compound results in increased expression of MT2A mRNA] (PMID 12716893)
- Glucose inhibits the reaction [the compound results in increased expression of MT2A mRNA] (PMID 39191366)
- MT2A gene SNP affects the abundance of the compound (PMID 21328412)
- MT2A promoter polymorphism affects the transport of the compound (PMID 25157674)
- MT2A promoter polymorphism results in increased abundance of the compound (PMID 20303360)
- MT2A protein affects the reaction [the compound affects the expression of XAF1 protein] (PMID 28507149)
- MT2A protein affects the reaction [the compound results in increased expression of TP53 protein] (PMID 28507149)
- MT2A protein inhibits the reaction [the compound results in decreased expression of TP53 protein mutant form] (PMID 28507149)
- MT2A protein inhibits the reaction [the compound results in decreased expression of XIAP protein] (PMID 28507149)
- MT2A protein results in decreased susceptibility to the compound (PMID 19433272, 29982767)
- SLC11A2 protein affects the reaction [[the compound Chloride results in increased abundance of the compound] which results in increased expression of MT2A protein] (PMID 33146651)
- SLC39A14 protein affects the reaction [[the compound Chloride results in increased abundance of the compound] which results in increased expression of MT2A protein] (PMID 33146651)
- [sulforaphane co-treated with the compound] results in increased expression of MT2A mRNA (PMID 31035011)
- XAF1 protein affects the reaction [the compound affects the expression of MT2A protein] (PMID 28507149)
- MT3 protein binds to the compound (PMID 36918407)
- MT3 protein results in decreased susceptibility to the compound (PMID 12908821)
- MT3 protein results in increased susceptibility to the compound (PMID 15129022)
- SB 203580 inhibits the reaction [the compound results in increased expression of MT3] (PMID 21783819)
- 2-bromopalmitate inhibits the reaction [[the compound Chloride results in increased abundance of the compound] which results in increased palmitoylation of MTDH protein] (PMID 38195004)
- [the compound Chloride results in increased abundance of the compound] which results in increased palmitoylation of MTDH protein (PMID 38195004)
- [the compound Chloride results in increased abundance of the compound] which results in decreased expression of MTF1 mRNA (PMID 35301059)
- [the compound Chloride results in increased abundance of the compound] which results in increased expression of MTF1 mRNA (PMID 34352368)
- the compound inhibits the reaction [Zinc results in increased activity of MTF1 protein] (PMID 9507026)
- the compound promotes the reaction [MTF1 protein binds to MTF1 protein] (PMID 22057392)
- the compound promotes the reaction [MTF1 protein binds to XAF1 promoter] (PMID 28507149)
- Glutathione inhibits the reaction [the compound inhibits the reaction [Zinc results in increased activity of MTF1 protein]] (PMID 9507026)
- MTF1 gene SNP affects the metabolism of the compound (PMID 26529669)
- MTF1 protein affects the reaction [the compound results in increased expression of XAF1 mRNA] (PMID 28507149)
- MTF1 protein affects the reaction [the compound results in increased expression of XAF1 protein] (PMID 28507149)
- MTF1 protein results in decreased susceptibility to the compound (PMID 12716893)
- tris(2-carboxyethyl)phosphine inhibits the reaction [the compound promotes the reaction [MTF1 protein binds to MTF1 protein]] (PMID 22057392)
- [the compound Chloride results in increased abundance of the compound] which results in increased expression of MTHFD1 mRNA (PMID 35301059)
- 3-methyladenine inhibits the reaction [[the compound Chloride results in increased abundance of the compound] which results in increased expression of MTOR protein] (PMID 36336208)
- [the compound Chloride results in increased abundance of the compound] which results in increased expression of MTOR protein (PMID 36336208)
- Sirolimus inhibits the reaction [[the compound Chloride results in increased abundance of the compound] which results in increased expression of MTOR protein] (PMID 36336208)
- [the compound Chloride results in increased abundance of the compound] which results in increased expression of MTRNR2L6 mRNA (PMID 35301059)
- [the compound Chloride results in increased abundance of the compound] which results in decreased expression of MTSS2 mRNA (PMID 35301059)
- 1,2-bis(2-aminophenoxy)ethane N,N,N',N'-tetraacetic acid acetoxymethyl ester inhibits the reaction [[the compound Chloride results in increased abundance of the compound] which results in increased expression of MTTP protein] (PMID 34516972)
- 2-aminoethoxydiphenyl borate inhibits the reaction [[the compound Chloride results in increased abundance of the compound] which results in increased expression of MTTP protein] (PMID 34516972)
- [the compound Chloride results in increased abundance of the compound] which results in increased expression of and results in increased stability of MTTP protein (PMID 34516972)
- CDN1163 inhibits the reaction [[the compound Chloride results in increased abundance of the compound] which results in increased expression of MTTP protein] (PMID 34516972)
- [the compound Chloride results in increased abundance of the compound] which results in increased expression of MTURN mRNA (PMID 35301059)
- [the compound Chloride results in increased abundance of the compound] which results in increased expression of MTUS2 protein (PMID 33040242)
- [the compound Chloride results in increased abundance of the compound] which results in increased expression of MTX3 mRNA (PMID 35301059)
- [the compound Chloride results in increased abundance of the compound] which results in decreased expression of MUCL3 mRNA (PMID 35301059)
- [the compound Chloride results in increased abundance of the compound] which results in increased expression of MVD mRNA (PMID 35301059)
- [the compound Chloride results in increased abundance of the compound] which results in increased expression of MVP protein (PMID 33040242)
- [the compound Chloride results in increased abundance of the compound] which results in decreased expression of MX2 mRNA (PMID 35301059)
- [the compound Chloride results in increased abundance of the compound] which results in increased expression of MXD1 mRNA (PMID 35301059)
- [the compound Chloride results in increased abundance of the compound] which results in decreased expression of MYADM mRNA (PMID 35301059)
- the compound promotes the reaction [SP1 protein binds to MYC promoter] (PMID 24015267)
- Fulvestrant inhibits the reaction [the compound results in increased expression of MYC mRNA] (PMID 31646340)
- SB 203580 inhibits the reaction [the compound results in increased expression of MYC protein] (PMID 29993192)
- [the compound Chloride results in increased abundance of the compound] which results in decreased expression of MYD88 mRNA (PMID 35301059)
- [the compound Chloride results in increased abundance of the compound] which results in decreased expression of MYDGF protein (PMID 33040242)
- [the compound Chloride results in increased abundance of the compound] which results in increased expression of MYDGF mRNA (PMID 35301059)
- [the compound Chloride results in increased abundance of the compound] which results in increased expression of MYEF2 mRNA (PMID 35301059)
- [the compound Chloride results in increased abundance of the compound] which results in increased expression of MYH1 mRNA (PMID 35301059)
- 2-bromopalmitate inhibits the reaction [[the compound Chloride results in increased abundance of the compound] which results in increased palmitoylation of MYH14 protein] (PMID 38195004)
- [the compound Chloride results in increased abundance of the compound] which results in increased palmitoylation of MYH14 protein (PMID 38195004)
- [the compound Chloride results in increased abundance of the compound] which results in decreased expression of MYH9 mRNA (PMID 35301059)
- Selenium inhibits the reaction [the compound results in decreased expression of MYLK mRNA] (PMID 34773240)
- [the compound Chloride results in increased abundance of the compound] which results in decreased expression of MYO15B mRNA (PMID 35301059)
- 2-bromopalmitate inhibits the reaction [[the compound Chloride results in increased abundance of the compound] which results in increased palmitoylation of MYO1B protein] (PMID 38195004)
- [the compound Chloride results in increased abundance of the compound] which results in increased expression of MYO1B mRNA (PMID 35301059)
- [the compound Chloride results in increased abundance of the compound] which results in increased palmitoylation of MYO1B protein (PMID 38195004)
- 2-bromopalmitate inhibits the reaction [[the compound Chloride results in increased abundance of the compound] which results in increased palmitoylation of MYO1C protein] (PMID 38195004)
- [the compound Chloride results in increased abundance of the compound] which results in increased palmitoylation of MYO1C protein (PMID 38195004)
- [the compound Chloride results in increased abundance of the compound] which results in increased expression of MYO1E mRNA (PMID 35301059)
- [the compound Chloride results in increased abundance of the compound] which results in increased expression of MYO9B mRNA (PMID 35301059)
- [the compound Chloride results in increased abundance of the compound] which results in decreased expression of MYOCD mRNA (PMID 35301059)
- [the compound Chloride results in increased abundance of the compound] which results in increased expression of MYOG mRNA (PMID 35301059)
- [the compound Chloride results in increased abundance of the compound] which results in increased expression of MYRIP mRNA (PMID 35301059)
- [the compound Chloride results in increased abundance of the compound] which results in decreased expression of N4BP1 mRNA (PMID 35301059)
- [the compound Chloride results in increased abundance of the compound] which results in increased expression of N4BP2 mRNA (PMID 35301059)
- [the compound Chloride results in increased abundance of the compound] which results in decreased expression of NAA60 mRNA (PMID 35301059)
- [the compound Chloride results in increased abundance of the compound] which results in decreased expression of NABP2 mRNA (PMID 35301059)
- 2-bromopalmitate inhibits the reaction [[the compound Chloride results in increased abundance of the compound] which results in increased palmitoylation of NACA protein] (PMID 38195004)
- [the compound Chloride results in increased abundance of the compound] which results in increased palmitoylation of NACA protein (PMID 38195004)
- [the compound Chloride results in increased abundance of the compound] which results in decreased expression of NADK mRNA (PMID 35301059)
- [the compound Chloride results in increased abundance of the compound] which results in increased expression of NALF1 mRNA (PMID 35301059)
- [the compound Chloride results in increased abundance of the compound] which results in increased expression of NAMPT mRNA (PMID 35301059)
- [the compound Chloride results in increased abundance of the compound] which results in increased expression of NANOG mRNA (PMID 36602393)
- 2-bromopalmitate inhibits the reaction [[the compound Chloride results in increased abundance of the compound] which results in increased palmitoylation of NAP1L1 protein] (PMID 38195004)
- [the compound Chloride results in increased abundance of the compound] which results in increased expression of NAP1L1 mRNA (PMID 35301059)
- [the compound Chloride results in increased abundance of the compound] which results in increased palmitoylation of NAP1L1 protein (PMID 38195004)
- [the compound Chloride results in increased abundance of the compound] which results in increased expression of NAT9 mRNA (PMID 35301059)
- [the compound Chloride results in increased abundance of the compound] which results in decreased expression of NAV1 mRNA (PMID 35301059)
- [the compound Chloride results in increased abundance of the compound] which results in increased expression of NBPF10 mRNA (PMID 35301059)
- [the compound Chloride results in increased abundance of the compound] which results in increased expression of NBPF12 mRNA (PMID 35301059)
- [the compound Chloride results in increased abundance of the compound] which results in increased expression of NBPF19 mRNA (PMID 35301059)
- [the compound Chloride results in increased abundance of the compound] which results in increased expression of NBPF26 mRNA (PMID 35301059)
- [the compound Chloride results in increased abundance of the compound] which results in increased expression of NBR1 mRNA (PMID 35301059)
- [the compound Chloride results in increased abundance of the compound] which results in increased expression of NCAM2 mRNA (PMID 35301059)
- [the compound Chloride results in increased abundance of the compound] which results in increased expression of NCBP2 mRNA (PMID 35301059)
- [the compound Chloride results in increased abundance of the compound] which results in decreased expression of NCCRP1 mRNA (PMID 35301059)
- [the compound Chloride results in increased abundance of the compound] which results in decreased expression of NCF4 mRNA (PMID 35301059)
- [the compound Chloride results in increased abundance of the compound] which results in decreased expression of NCK2 mRNA (PMID 35301059)
- 2-bromopalmitate inhibits the reaction [[the compound Chloride results in increased abundance of the compound] which results in increased palmitoylation of NCKAP1 protein] (PMID 38195004)
- [the compound Chloride results in increased abundance of the compound] which results in increased expression of NCKAP1 mRNA (PMID 35301059)
- [the compound Chloride results in increased abundance of the compound] which results in increased palmitoylation of NCKAP1 protein (PMID 38195004)
- 2-bromopalmitate inhibits the reaction [[the compound Chloride results in increased abundance of the compound] which results in increased palmitoylation of NCL protein] (PMID 38195004)

Compound: Cadmium (MeSH D002104)
